Pathway figure: Multipartite network with five distinct levels: FDA approved drugs from DrugBank, transcription factor (regulon), hallmark pathway, breast cancer subtypes, and cell cycle phases
Paper: Computational decoding of cell-cycle phase effects on cancer hallmarks across breast cancer subtypes. Miguel Castresana-Aguirre, et al. Breast Cancer Res. 2025 Dec 24;28(NA). PMC12849333, F5

Caption: A multipartite network with five distinct levels: FDA approved drugs from DrugBank, transcription factor (regulon), hallmark pathway, breast cancer subtypes, and cell cycle phases. Associations are represented as links
